# MTDH (metadherin)

Organism: Homo sapiens
Source: CollecTRI2
Regulator class: transcription cofactor
Content: signed links from curated resources and from text mining of abstracts (ExTRI2); counts in brackets are statements of an increase or a decrease

Activated targets (71):
- ABCB1 (ATP binding cassette subfamily B member 1): ExTRI2 (9 up, 1 down); PMID 20388796, 30836117, 30825051, 29635244, 37049702, 28769563, 25332010
- AKT1 (AKT serine/threonine kinase 1): ExTRI2 (16 up, 0 down); PMID 38093418, 23499911, 24854844, 29312494, 29207012, 17563745, 24099913, 26134542 and 5 more
- ANGPT1 (angiopoietin 1): ExTRI2; PMID 19940250
- ATG5 (autophagy related 5): ExTRI2 (2 up, 0 down); PMID 21127263, 29635244
- AURKA (aurora kinase A): ExTRI2 (2 up, 0 down); PMID 23499911
- BCL2 (BCL2 apoptosis regulator): ExTRI2 (13 up, 0 down); PMID 23408429, 24941119, 29312494, 24854844, 24348829, 30015962, 23023948, 30359541 and 5 more
- CASP1 (caspase 1): ExTRI2; PMID 30489008
- CCNA2 (cyclin A2): ExTRI2; PMID 28429540
- CCND1 (cyclin D1): ExTRI2 (6 up, 1 down); PMID 19304953, 25431427, 25575438, 23648295, 28429540, 23912246, 20300973
- CD248 (CD248 molecule): ExTRI2; PMID 23835593
- CD274 (CD274 molecule): ExTRI2 (2 up, 0 down); PMID 35609735, 37389129
- CD44 (CD44 molecule (IN blood group)): ExTRI2; PMID 31979093
- CDH2 (cadherin 2): ExTRI2 (5 up, 0 down); PMID 21976539, 27667169, 26156805, 26134542, 35117464
- CTNNB1 (catenin beta 1): ExTRI2 (4 up, 0 down); PMID 37394639, 31979093, 20300973, 22768080, 27755853
- CXCL12 (C-X-C motif chemokine ligand 12): ExTRI2; PMID 24941119
- CXCL8 (C-X-C motif chemokine ligand 8): ExTRI2 (3 up, 0 down); PMID 18316612, 32207338, 27565732, 17563745
- CXCR4 (C-X-C motif chemokine receptor 4): ExTRI2; PMID 24941119
- DDX17 (DEAD-box helicase 17): ExTRI2; PMID 36385375
- DPYD (dihydropyrimidine dehydrogenase): ExTRI2; PMID 19622726
- EDN1 (endothelin 1): ExTRI2 (2 up, 0 down); PMID 23420812
- EFEMP1 (EGF-like fibulin extracellular matrix protein 1): ExTRI2 (3 up, 0 down); PMID 25987128
- EGFR (epidermal growth factor receptor): ExTRI2; PMID 36385375
- EIF4E (eukaryotic translation initiation factor 4E): ExTRI2 (3 up, 0 down); PMID 28661037
- ERBB2 (erb-b2 receptor tyrosine kinase 2): ExTRI2 (3 up, 0 down); PMID 22340175
- FN1 (fibronectin 1): ExTRI2; PMID 21371176
- FOXM1 (forkhead box M1): ExTRI2 (5 up, 1 down); PMID 27923917, 36133745
- HIF1A (hypoxia inducible factor 1 subunit alpha): ExTRI2 (5 up, 0 down); PMID 19940250, 36017623, 23835593, 24765154, 29770329
- IL10 (interleukin 10): ExTRI2; PMID 32207338
- IL1B (interleukin 1 beta): ExTRI2 (4 up, 1 down); PMID 32207338, 30206980, 31669149, 31853378, 33225366
- IL6 (interleukin 6): ExTRI2 (8 up, 1 down); PMID 32207338, 28927747, 24348829, 30206980, 31669149, 29505090, 17563745, 31853378
- JUN (Jun proto-oncogene, AP-1 transcription factor subunit): ExTRI2 (2 up, 0 down); PMID 27956703, 22041583
- KCNK1 (potassium two pore domain channel subfamily K member 1): ExTRI2 (2 up, 0 down); PMID 33440655
- KCNK2 (potassium two pore domain channel subfamily K member 2): ExTRI2; PMID 31782179
- LASP1 (LIM and SH3 protein 1): ExTRI2; PMID 34999731
- LEF1 (lymphoid enhancer binding factor 1): ExTRI2 (3 up, 0 down); PMID 19221438, 25575438, 20300973
- MAP1LC3A (microtubule associated protein 1 light chain 3 alpha): ExTRI2 (3 up, 0 down); PMID 36232606, 35337853, 31698701
- MAP3K7 (mitogen-activated protein kinase kinase kinase 7): ExTRI2; PMID 33962073
- MAPK1 (mitogen-activated protein kinase 1): ExTRI2 (2 up, 0 down); PMID 26894431
- MIR130B (microRNA 130b): ExTRI2; PMID 28107197
- MIR221 (microRNA 221): ExTRI2 (2 up, 0 down); PMID 31698701, 36232606
- MMP1 (matrix metallopeptidase 1): ExTRI2; PMID 24063540
- MMP2 (matrix metallopeptidase 2): ExTRI2 (11 up, 1 down); PMID 28323000, 23420812, 21750404, 35117464, 26134542, 26156805, 28429540, 25987128 and 1 more
- MMP3 (matrix metallopeptidase 3): ExTRI2; PMID 28927747
- MMP7 (matrix metallopeptidase 7): ExTRI2 (3 up, 0 down); PMID 26418251
- MMP9 (matrix metallopeptidase 9): ExTRI2 (21 up, 0 down); PMID 28661037, 20388776, 36237597, 27793010, 24705862, 22204714, 35117464, 17563745 and 3 more
- MYC (MYC proto-oncogene, bHLH transcription factor): ExTRI2 (3 up, 0 down); PMID 25575438, 30015962, 25065684, 27755853
- NFKB1 (nuclear factor kappa B subunit 1): ExTRI2; PMID 31802830
- NLRP3 (NLR family pyrin domain containing 3): ExTRI2 (6 up, 0 down); PMID 30489008, 31853378
- PCNA (proliferating cell nuclear antigen): ExTRI2 (2 up, 0 down); PMID 25431427, 30015962
- PRKAA1 (protein kinase AMP-activated catalytic subunit alpha 1): ExTRI2 (2 up, 0 down); PMID 21412050, 24829520
- PTK2B (protein tyrosine kinase 2 beta): ExTRI2; PMID 30015962
- RELA (RELA proto-oncogene, NF-kB subunit): ExTRI2 (5 up, 0 down); PMID 26351803, 30836117, 30825051, 31802830
- RFC5 (replication factor C subunit 5): ExTRI2 (2 up, 0 down); PMID 34042508
- SIRT3 (sirtuin 3): ExTRI2; PMID 31806873
- SNAI1 (snail family transcriptional repressor 1): ExTRI2 (6 up, 1 down); PMID 21976539, 30836117, 21371176, 30825051, 24675891
- SNAI2 (snail family transcriptional repressor 2): ExTRI2 (3 up, 0 down); PMID 21371176, 27667169, 31979093
- SND1 (staphylococcal nuclease and tudor domain containing 1): ExTRI2 (3 up, 0 down); PMID 26351803
- SOD2 (superoxide dismutase 2): ExTRI2; PMID 31806873
- SPP1 (secreted phosphoprotein 1): ExTRI2 (3 up, 0 down); PMID 35337853, 36232606, 31698701
- STAT3 (signal transducer and activator of transcription 3): ExTRI2 (4 up, 0 down); PMID 29117631, 24348829, 27793010
- STS (steroid sulfatase): ExTRI2; PMID 31853378
- TCF7 (transcription factor 7): ExTRI2; PMID 19221438
- TEK (TEK receptor tyrosine kinase): ExTRI2 (2 up, 0 down); PMID 23835593, 19940250
- TFCP2 (transcription factor CP2): ExTRI2 (2 up, 0 down); PMID 19622726, 36232606
- TNF (tumor necrosis factor): ExTRI2 (5 up, 0 down); PMID 32207338, 30206980, 29505090, 31669149, 31853378
- TSPAN8 (tetraspanin 8): ExTRI2 (2 up, 0 down); PMID 27339400
- TWIST1 (twist family bHLH transcription factor 1): ExTRI2 (10 up, 0 down); PMID 28661037, 26141861, 29117631, 34162144
- TYMS (thymidylate synthetase): ExTRI2 (2 up, 0 down); PMID 19622726, 28977913
- VEGFA (vascular endothelial growth factor A): ExTRI2 (11 up, 1 down); PMID 25674742, 28323000, 25824750, 24765154, 23835593, 31450747, 29770329
- VIM (vimentin): ExTRI2 (10 up, 1 down); PMID 25695541, 24675891, 24099913, 29257267, 25880337, 26156805, 23511428, 26134542 and 2 more
- ZEB1 (zinc finger E-box binding homeobox 1): ExTRI2; PMID 27667169

Repressed targets (41):
- BAX (BCL2 associated X, apoptosis regulator): ExTRI2 (3 up, 3 down); PMID 29207012, 25652471, 23023948, 27882943, 30015962, 30694025
- BCCIP (BRCA2 and CDKN1A interacting protein): ExTRI2; PMID 18440304
- BCL2L11 (BCL2 like 11): ExTRI2; PMID 21687633
- CASP3 (caspase 3): ExTRI2 (1 up, 2 down); PMID 25652471, 27882943, 23307243
- CASP8 (caspase 8): ExTRI2; PMID 23408429
- CDH1 (cadherin 1): ExTRI2 (3 up, 13 down); PMID 30825051, 29117631, 29257267, 24099913, 21371176, 21976539, 35117464, 30836117 and 6 more
- CDK2 (cyclin dependent kinase 2): ExTRI2 (1 up, 1 down); PMID 23648295, 28429540
- CDKN1A (cyclin dependent kinase inhibitor 1A): ExTRI2 (0 up, 2 down); PMID 17704808, 23648295, 29312494
- CDKN1B (cyclin dependent kinase inhibitor 1B): ExTRI2; PMID 19304953
- CDKN1C (cyclin dependent kinase inhibitor 1C): ExTRI2 (0 up, 2 down); PMID 36232606, 31698701
- CSNK1D (casein kinase 1 delta): ExTRI2; PMID 25880337
- DCTN6 (dynactin subunit 6): ExTRI2; PMID 29312494
- DIO1 (iodothyronine deiodinase 1): ExTRI2 (0 up, 2 down); PMID 25944909
- FBXW2 (F-box and WD repeat domain containing 2): ExTRI2; PMID 33962073
- FOXO1 (forkhead box O1): ExTRI2 (0 up, 2 down); PMID 19633686
- FOXO3 (forkhead box O3): ExTRI2 (0 up, 5 down); PMID 22336587, 17563745, 36261628
- GDE1 (glycerophosphodiester phosphodiesterase 1): ExTRI2; PMID 23408429
- GSK3B (glycogen synthase kinase 3 beta): ExTRI2; PMID 17704808, 25880337
- IFI27 (interferon alpha inducible protein 27): ExTRI2; PMID 19304953
- IGFBP7 (insulin like growth factor binding protein 7): ExTRI2; PMID 21908579
- IL13 (interleukin 13): ExTRI2; PMID 37243153
- MIR136 (microRNA 136): ExTRI2 (0 up, 3 down); PMID 25050974, 34569809, 34619045
- MIR181A2 (microRNA 181a-2): ExTRI2; PMID 24462870
- MIR31 (microRNA 31): ExTRI2; PMID 24462870
- MIR375 (microRNA 375): ExTRI2 (0 up, 3 down); PMID 25050974, 34569809, 34619045
- MIRLET7C (microRNA let-7c): ExTRI2; PMID 31118065
- MYBL2 (MYB proto-oncogene like 2): ExTRI2 (3 up, 1 down); PMID 36133745
- PARP1 (poly(ADP-ribose) polymerase 1): ExTRI2; PMID 37838281
- PEBP1 (phosphatidylethanolamine binding protein 1): ExTRI2 (0 up, 4 down); PMID 33802672
- PIWIL2 (piwi like RNA-mediated gene silencing 2): ExTRI2; PMID 25787082
- PPARA (peroxisome proliferator activated receptor alpha): ExTRI2; PMID 34741448
- PPP2CA (protein phosphatase 2 catalytic subunit alpha): ExTRI2 (1 up, 1 down); PMID 28107197
- PTEN (phosphatase and tensin homolog): ExTRI2 (1 up, 12 down); PMID 24854844, 26287185, 25417825, 29207012, 28107197, 23499911, 36232606, 31698701
- RXRA (retinoid X receptor alpha): ExTRI2; PMID 25125681
- SLC1A2 (solute carrier family 1 member 2): ExTRI2 (0 up, 11 down); PMID 21852380, 17397930, 28404980, 15927426, 24855648, 36237597, 29777762, 19770591
- SLC3A2 (solute carrier family 3 member 2): ExTRI2; PMID 31527591
- SMAD7 (SMAD family member 7): ExTRI2 (1 up, 1 down); PMID 28107197
- SOCS1 (suppressor of cytokine signaling 1): ExTRI2 (0 up, 4 down); PMID 31853378, 25092897
- TJP1 (tight junction protein 1): ExTRI2; PMID 27667169
- TP53 (tumor protein p53): ExTRI2 (1 up, 3 down); PMID 26287185, 17704808, 36232606, 31698701, 30015962
- ZBTB16 (zinc finger and BTB domain containing 16): ExTRI2; PMID 19648967

Targets with no sign in the literature, given a positive sign by the database's default rules (25):
- AKR1C2 (aldo-keto reductase family 1 member C2): ExTRI2; PMID 26351209
- BRCA1 (BRCA1 DNA repair associated): ExTRI2; PMID 31450747
- CALB1 (calbindin 1): ExTRI2; PMID 21687633
- EPHA4 (EPH receptor A4): ExTRI2; PMID 36237597
- FANCD2 (FA complementation group D2): ExTRI2; PMID 31477281
- FANCI (FA complementation group I): ExTRI2; PMID 31477281
- FOS (Fos proto-oncogene, AP-1 transcription factor subunit): ExTRI2; PMID 22041583
- GCK (glucokinase): ExTRI2; PMID 35337853
- GPX4 (glutathione peroxidase 4): ExTRI2; PMID 38058815
- KDM6A (lysine demethylase 6A): ExTRI2; PMID 22199357
- LGALS1 (galectin 1): ExTRI2; PMID 21687633
- MDM2 (MDM2 proto-oncogene): ExTRI2; PMID 31450747
- MIR193A (microRNA 193a): ExTRI2; PMID 29521232
- NF1 (neurofibromin 1): ExTRI2; PMID 26351209
- NOTCH1 (notch receptor 1): ExTRI2; PMID 36237597, 30431025
- NRP1 (neuropilin 1): ExTRI2; PMID 36237597
- PDCD10 (programmed cell death 10): ExTRI2; PMID 22199357
- PDCD4 (programmed cell death 4): ExTRI2; PMID 34729247
- PIK3CA (phosphatidylinositol-4,5-bisphosphate 3-kinase catalytic subunit alpha): ExTRI2; PMID 31802830
- PKM (pyruvate kinase M1/2): ExTRI2; PMID 37995969
- PODXL (podocalyxin like): ExTRI2; PMID 26886504
- RAD18 (RAD18 E3 ubiquitin protein ligase): ExTRI2; PMID 25787082
- RARA (retinoic acid receptor alpha): ExTRI2; PMID 25125681
- STMN1 (stathmin 1): ExTRI2; PMID 23499911
- UBC (ubiquitin C): ExTRI2; PMID 36237597
